Ortholog: microRNA 621
KEGG ortholog K17139
Symbol: MIR621

Functional classification:
- KEGG Orthology (KO) > Brite Hierarchies > Protein families: signaling and cellular processes > Exosome
- KEGG Orthology (KO) > Brite Hierarchies > RNA family > Non-coding RNAs
- Exosome > Exosomal RNA > Exosomal RNA of saliva
- Non-coding RNAs > Other eukaryotic RNA > Micro RNA

Genes in model organisms:
- Homo sapiens (human): MIR621

References:
- Skawran B et al. Loss of 13q is associated with genes involved in cell cycle and proliferation in dedifferentiated hepatocellular carcinoma. Mod Pathol 21:1479-89 (2008) doi:10.1038/modpathol.2008.147
- Xue J et al. MiRNA-621 sensitizes breast cancer to chemotherapy by suppressing FBXO11 and enhancing p53 activity. Oncogene 35:448-58 (2016) doi:10.1038/onc.2015.96
